Equation: UMP + ATP = UDP + ADP
Left side:
- UMP [uridine 5'-monophosphate(2−)]: CHEBI:57865; formula C9H11N2O9P, charge -2; SMILES O=c1ccn([C@@H]2O[C@H](COP(=O)([O-])[O-])[C@@H](O)[C@H]2O)c(=O)[nH]1
- ATP [ATP(4−)]: CHEBI:30616; formula C10H12N5O13P3, charge -4; SMILES Nc1ncnc2c1ncn2[C@@H]1O[C@H](COP(=O)([O-])OP(=O)([O-])OP(=O)([O-])[O-])[C@@H](O)[C@H]1O
Right side:
- UDP [UDP(3−)]: CHEBI:58223; formula C9H11N2O12P2, charge -3; SMILES O=c1ccn([C@@H]2O[C@H](COP(=O)([O-])OP(=O)([O-])[O-])[C@@H](O)[C@H]2O)c(=O)[nH]1
- ADP [ADP(3−)]: CHEBI:456216; formula C10H12N5O10P2, charge -3; SMILES Nc1ncnc2c1ncn2[C@@H]1O[C@H](COP(=O)([O-])OP(=O)([O-])[O-])[C@@H](O)[C@H]1O
Reaction SMILES (left to right): O=C1C=CN([C@@H]2O[C@H](COP(=O)([O-])[O-])[C@@H](O)[C@H]2O)C(=O)N1.NC1=NC=NC2=C1N=CN2[C@@H]1O[C@H](COP(=O)([O-])OP(=O)([O-])OP(=O)([O-])[O-])[C@@H](O)[C@H]1O>>O=C1C=CN([C@@H]2O[C@H](COP(=O)([O-])OP(=O)([O-])[O-])[C@@H](O)[C@H]2O)C(=O)N1.NC1=NC=NC2=C1N=CN2[C@@H]1O[C@H](COP(=O)([O-])OP(=O)([O-])[O-])[C@@H](O)[C@H]1O
Status: approved, chemically balanced.
Specific form of: a ribonucleoside 5'-phosphate + ATP = a ribonucleoside 5'-diphosphate + ADP (RHEA:24036)

Enzymes curated in Swiss-Prot (577 proteins, 570 organisms):
- Arabidopsis thaliana (Mouse-ear cress): UMK3 (O04905; experimental; PMID:9576794); UMK2 (Q6NMK6; by sequence model); UMK1 (Q8VY84; by sequence model); PUMPKIN (Q9LSA9; physiological direction left-to-right; experimental; PMID:30409856)
- Caenorhabditis elegans: C29F7.3 (O17622; experimental; PMID:19645718); F40F8.1 (Q20230; experimental; PMID:19645718)
- Dictyostelium discoideum (Social amoeba): pyrK (P20425; experimental; PMID:2156849)
- Escherichia coli (strain K12): pyrH (P0A7E9; experimental; PMID:17210578)
- Lentinula edodes (Shiitake mushroom) (Lentinus edodes): uck1 (O59845; experimental; PMID:9602145)
- Saccharomyces cerevisiae (strain ATCC 204508 / S288c) (Baker's yeast): URA6 (P15700; experimental; PMID:1333436, PMID:16240436, PMID:1655742, PMID:2172245, PMID:2549068)
- Acetivibrio thermocellus (strain ATCC 27405 / DSM 1237 / JCM 9322 / NBRC 103400 / NCIMB 10682 / NRRL B-4536 / VPI 7372) (Clostridium thermocellum): pyrH (A3DE57; by sequence model)
- Acidiphilium cryptum (strain JF-5): pyrH (A5G1L2; by sequence model)
- Acidothermus cellulolyticus (strain ATCC 43068 / DSM 8971 / 11B): pyrH (A0LV52; by sequence model)
- Acidovorax sp. (strain JS42): pyrH (A1W916; by sequence model)
- Acinetobacter baumannii (strain ATCC 17978 / DSM 105126 / CIP 53.77 / LMG 1025 / NCDC KC755 / 5377): pyrH (A3M658; by sequence model)
- Acinetobacter baylyi (strain ATCC 33305 / BD413 / ADP1): pyrH (Q6FCH3; by sequence model)
- Actinobacillus pleuropneumoniae serotype 5b (strain L20): pyrH (A3MZT5; by sequence model)
- Actinobacillus succinogenes (strain ATCC 55618 / DSM 22257 / CCUG 43843 / 130Z): pyrH (A6VM31; by sequence model)
- Aeromonas hydrophila subsp. hydrophila (strain ATCC 7966 / DSM 30187 / BCRC 13018 / CCUG 14551 / JCM 1027 / KCTC 2358 / NCIMB 9240 / NCTC 8049): pyrH (A0KHG5; by sequence model)
- Aeromonas salmonicida (strain A449): pyrH (A4SQI0; by sequence model)
- Aeropyrum pernix (strain ATCC 700893 / DSM 11879 / JCM 9820 / NBRC 100138 / K1): pyrH (Q9YF40; by sequence model)
- Agrobacterium fabrum (strain C58 / ATCC 33970) (Agrobacterium tumefaciens (strain C58)): pyrH (Q8UFM1; by sequence model)
- Albidiferax ferrireducens (strain ATCC BAA-621 / DSM 15236 / T118) (Rhodoferax ferrireducens): pyrH (Q21WY7; by sequence model)
- Alcanivorax borkumensis (strain ATCC 700651 / DSM 11573 / NCIMB 13689 / SK2): pyrH (Q0VQF5; by sequence model)
- Aliarcobacter butzleri (strain RM4018) (Arcobacter butzleri): pyrH (A8ESI8; by sequence model)
- Aliivibrio fischeri (strain ATCC 700601 / ES114) (Vibrio fischeri): pyrH (Q5E3E1; by sequence model)
- Alkalilimnicola ehrlichii (strain ATCC BAA-1101 / DSM 17681 / MLHE-1): pyrH (Q0A7I2; by sequence model)
- Alkaliphilus metalliredigens (strain QYMF): pyrH (A6TRM1; by sequence model)
- Alkaliphilus oremlandii (strain OhILAs) (Clostridium oremlandii (strain OhILAs)): pyrH (A8MHH1; by sequence model)
- Anaeromyxobacter dehalogenans (strain 2CP-C): pyrH (Q2IMM2; by sequence model)
- Anaeromyxobacter sp. (strain Fw109-5): pyrH (A7H724; by sequence model)
- Anaplasma marginale (strain St. Maries): pyrH (Q5PBQ6; by sequence model)
- Anaplasma phagocytophilum (strain HZ): pyrH (Q2GLL2; by sequence model)
- Aquifex aeolicus (strain VF5): pyrH (O66929; by sequence model)
- Archaeoglobus fulgidus (strain ATCC 49558 / DSM 4304 / JCM 9628 / NBRC 100126 / VC-16): pyrH (O28237; by sequence model)
- Aromatoleum aromaticum (strain DSM 19018 / LMG 30748 / EbN1) (Azoarcus sp. (strain EbN1)): pyrH (Q5NZH3; by sequence model)
- Arthrobacter sp. (strain FB24): pyrH (A0JUP3; by sequence model)
- Aster yellows witches'-broom phytoplasma (strain AYWB): pyrH (Q2NIS4; by sequence model)
- Azoarcus olearius: pyrH (A1K6R9; by sequence model)
- Azorhizobium caulinodans (strain ATCC 43989 / DSM 5975 / JCM 20966 / LMG 6465 / NBRC 14845 / NCIMB 13405 / ORS 571): pyrH (A8I467; by sequence model)
- Bacillus anthracis: pyrH (Q81WL0; by sequence model)
- Bacillus cereus (strain ATCC 14579 / DSM 31 / CCUG 7414 / JCM 2152 / NBRC 15305 / NCIMB 9373 / NCTC 2599 / NRRL B-3711): pyrH (Q819Y0; by sequence model)
- Bacillus licheniformis (strain ATCC 14580 / DSM 13 / JCM 2505 / CCUG 7422 / NBRC 12200 / NCIMB 9375 / NCTC 10341 / NRRL NRS-1264 / Gibson 46): pyrH (Q65JJ7; by sequence model)
- Bacillus subtilis (strain 168): pyrH (O31749)
- Bacillus velezensis (strain DSM 23117 / BGSC 10A6 / LMG 26770 / FZB42) (Bacillus amyloliquefaciens subsp. plantarum): pyrH (A7Z4S2; by sequence model)
- Bacteroides fragilis (strain ATCC 25285 / DSM 2151 / CCUG 4856 / JCM 11019 / LMG 10263 / NCTC 9343 / Onslow / VPI 2553 / EN-2): pyrH (Q5LHK5; by sequence model)
- Bacteroides fragilis (strain YCH46): pyrH (Q64YI2; by sequence model)
- Bacteroides thetaiotaomicron (strain ATCC 29148 / DSM 2079 / JCM 5827 / CCUG 10774 / NCTC 10582 / VPI-5482 / E50): pyrH (Q8A5J7; by sequence model)
- Bartonella bacilliformis (strain ATCC 35685 / KC583 / Herrer 020/F12,63): pyrH (Q8RT65; by sequence model)
- Bartonella henselae (strain ATCC 49882 / DSM 28221 / CCUG 30454 / Houston 1) (Rochalimaea henselae): pyrH (Q6G5C7; by sequence model)
- Bartonella quintana (strain Toulouse) (Rochalimaea quintana): pyrH (Q6FZN2; by sequence model)
- Baumannia cicadellinicola subsp. Homalodisca coagulata: pyrH (Q1LSV5; by sequence model)
- Bdellovibrio bacteriovorus (strain ATCC 15356 / DSM 50701 / NCIMB 9529 / HD100): pyrH (Q6MGY5; by sequence model)
- Bifidobacterium adolescentis (strain ATCC 15703 / DSM 20083 / NCTC 11814 / E194a): pyrH (A1A1I1; by sequence model)
- Bifidobacterium longum (strain NCC 2705): pyrH (Q8G484; by sequence model)
- Blochmanniella floridana: pyrH (Q7VRE4; by sequence model)
- Blochmanniella pennsylvanica (strain BPEN): pyrH (Q493D0; by sequence model)
- Bordetella avium (strain 197N): pyrH (Q2L160; by sequence model)
- Bordetella bronchiseptica (strain ATCC BAA-588 / NCTC 13252 / RB50) (Alcaligenes bronchisepticus): pyrH (Q7WJ92; by sequence model)
- Bordetella parapertussis (strain 12822 / ATCC BAA-587 / NCTC 13253): pyrH (Q7WA58; by sequence model)
- Bordetella pertussis (strain Tohama I / ATCC BAA-589 / NCTC 13251): pyrH (Q7VYC8; by sequence model)
- Bos taurus (Bovine): CMPK1 (Q2KIW9; by sequence model)
- Bradyrhizobium diazoefficiens (strain JCM 10833 / BCRC 13528 / IAM 13628 / NBRC 14792 / USDA 110): pyrH (Q89KP5; by sequence model)
- Bradyrhizobium sp. (strain BTAi1 / ATCC BAA-1182): pyrH (A5EK53; by sequence model)
- Bradyrhizobium sp. (strain ORS 278): pyrH (A4YVG4; by sequence model)
- Brucella abortus biovar 1 (strain 9-941): pyrH (Q57CX9; by sequence model)
- Brucella anthropi (strain ATCC 49188 / DSM 6882 / CCUG 24695 / JCM 21032 / LMG 3331 / NBRC 15819 / NCTC 12168 / Alc 37) (Ochrobactrum anthropi): pyrH (A6X0J3; by sequence model)
- Brucella melitensis biotype 1 (strain ATCC 23456 / CCUG 17765 / NCTC 10094 / 16M): pyrH (Q8YHH4; by sequence model)
- Brucella suis biovar 1 (strain 1330): pyrH (Q8G0D7; by sequence model)
- Buchnera aphidicola subsp. Acyrthosiphon pisum (strain APS) (Acyrthosiphon pisum symbiotic bacterium): pyrH (P57327; by sequence model)
- Buchnera aphidicola subsp. Baizongia pistaciae (strain Bp): pyrH (P59578; by sequence model)
- Buchnera aphidicola subsp. Cinara cedri (strain Cc): pyrH (Q057S9; by sequence model)
- Buchnera aphidicola subsp. Schizaphis graminum (strain Sg): pyrH (P59002; by sequence model)
- Burkholderia ambifaria (strain ATCC BAA-244 / DSM 16087 / CCUG 44356 / LMG 19182 / AMMD) (Burkholderia cepacia (strain AMMD)): pyrH (Q0BE17; by sequence model)
- Burkholderia cenocepacia (strain HI2424): pyrH (A0K8E1; by sequence model)
- Burkholderia lata (strain ATCC 17760 / DSM 23089 / LMG 22485 / NCIMB 9086 / R18194 / 383): pyrH (Q39F45; by sequence model)
- Burkholderia mallei (strain ATCC 23344): pyrH (Q62JC6; by sequence model)
- Burkholderia mallei (strain NCTC 10229): pyrH (A2SB74; by sequence model)
- Burkholderia mallei (strain NCTC 10247): pyrH (A3MKU1; by sequence model)
- Burkholderia mallei (strain SAVP1): pyrH (A1V567; by sequence model)
- Burkholderia orbicola (strain AU 1054): pyrH (Q1BHI0; by sequence model)
- Burkholderia pseudomallei (strain 1106a): pyrH (A3NWM9; by sequence model)
- Burkholderia pseudomallei (strain 1710b): pyrH (Q3JR30; by sequence model)
- Burkholderia pseudomallei (strain 668): pyrH (A3NAU6; by sequence model)
- Burkholderia pseudomallei (strain K96243): pyrH (Q63T14; by sequence model)
- Burkholderia thailandensis (strain ATCC 700388 / DSM 13276 / CCUG 48851 / CIP 106301 / E264): pyrH (Q2SWZ6; by sequence model)
- Burkholderia vietnamiensis (strain G4 / LMG 22486) (Burkholderia cepacia (strain R1808)): pyrH (A4JF73; by sequence model)
- Caldanaerobacter subterraneus subsp. tengcongensis (strain DSM 15242 / JCM 11007 / NBRC 100824 / MB4) (Thermoanaerobacter tengcongensis): pyrH (Q8RA23; by sequence model)
- Caldicellulosiruptor saccharolyticus (strain ATCC 43494 / DSM 8903 / Tp8T 6331): pyrH (A4XM00; by sequence model)
- Campylobacter concisus (strain 13826): pyrH (A7ZEY4; by sequence model)
- Campylobacter curvus (strain 525.92): pyrH (A7GXE5; by sequence model)
- Campylobacter fetus subsp. fetus (strain 82-40): pyrH (A0RQ89; by sequence model)
- Campylobacter hominis (strain ATCC BAA-381 / DSM 21671 / CCUG 45161 / LMG 19568 / NCTC 13146 / CH001A): pyrH (A7I2U3; by sequence model)
- Campylobacter jejuni (strain RM1221): pyrH (Q5HTI9; by sequence model)
- Campylobacter jejuni subsp. doylei (strain ATCC BAA-1458 / RM4099 / 269.97): pyrH (A7H2A6; by sequence model)
- Campylobacter jejuni subsp. jejuni serotype O:2 (strain ATCC 700819 / NCTC 11168): pyrH (Q9PN24; by sequence model)
- Campylobacter jejuni subsp. jejuni serotype O:23/36 (strain 81-176): pyrH (A1W0Q9; by sequence model)
- Campylobacter jejuni subsp. jejuni serotype O:6 (strain 81116 / NCTC 11828): pyrH (A8FMY0; by sequence model)
- Carboxydothermus hydrogenoformans (strain ATCC BAA-161 / DSM 6008 / Z-2901): pyrH (Q3AB79; by sequence model)
- Caulobacter vibrioides (strain ATCC 19089 / CIP 103742 / CB 15) (Caulobacter crescentus): pyrH (Q9A705; by sequence model)
- Cenarchaeum symbiosum (strain A): pyrH (A0RXT6; by sequence model)
- Cereibacter sphaeroides (strain ATCC 17023 / DSM 158 / JCM 6121 / CCUG 31486 / LMG 2827 / NBRC 12203 / NCIMB 8253 / ATH 2.4.1.) (Rhodobacter sphaeroides): pyrH (Q3J2X5; by sequence model)
- Cereibacter sphaeroides (strain ATCC 17025 / ATH 2.4.3) (Rhodobacter sphaeroides): pyrH (A4WUH9; by sequence model)
- Cereibacter sphaeroides (strain ATCC 17029 / ATH 2.4.9) (Rhodobacter sphaeroides): pyrH (A3PJF6; by sequence model)
- Chelativorans sp. (strain BNC1): pyrH (Q11IJ6; by sequence model)
- Chlamydia abortus (strain DSM 27085 / S26/3) (Chlamydophila abortus): pyrH (Q5L765; by sequence model)
- Chlamydia caviae (strain ATCC VR-813 / DSM 19441 / 03DC25 / GPIC) (Chlamydophila caviae): pyrH (Q824U5; by sequence model)
- Chlamydia felis (strain Fe/C-56) (Chlamydophila felis): pyrH (Q252Q5; by sequence model)
- Chlamydia muridarum (strain MoPn / Nigg): pyrH (P71147; by sequence model)
- Chlamydia pneumoniae (Chlamydophila pneumoniae): pyrH (Q9Z7K7; by sequence model)
- Chlamydia trachomatis serovar A (strain ATCC VR-571B / DSM 19440 / HAR-13): pyrH (Q3KL16; by sequence model)
- Chlamydia trachomatis serovar D (strain ATCC VR-885 / DSM 19411 / UW-3/Cx): pyrH (O84685; by sequence model)
- Chlorobaculum tepidum (strain ATCC 49652 / DSM 12025 / NBRC 103806 / TLS) (Chlorobium tepidum): pyrH (P59003; by sequence model)
- Chlorobium chlorochromatii (strain CaD3): pyrH (Q3AQ27; by sequence model)
- Chlorobium luteolum (strain DSM 273 / BCRC 81028 / 2530) (Pelodictyon luteolum): pyrH (Q3B5T8; by sequence model)
- Chlorobium phaeobacteroides (strain DSM 266 / SMG 266 / 2430): pyrH (A1BHZ3; by sequence model)
- Christiangramia forsetii (strain DSM 17595 / CGMCC 1.15422 / KT0803) (Gramella forsetii): pyrH (A0LXJ4; by sequence model)
- Chromobacterium violaceum (strain ATCC 12472 / DSM 30191 / JCM 1249 / CCUG 213 / NBRC 12614 / NCIMB 9131 / NCTC 9757 / MK): pyrH (Q7NVZ2; by sequence model)
- Chromohalobacter israelensis (strain ATCC BAA-138 / DSM 3043 / CIP 106854 / NCIMB 13768 / 1H11) (Chromohalobacter salexigens): pyrH (Q1R031; by sequence model)
- Citrobacter koseri (strain ATCC BAA-895 / CDC 4225-83 / SGSC4696): pyrH (A8ALB8; by sequence model)
- Clavibacter michiganensis subsp. michiganensis (strain NCPPB 382): pyrH (A5CQS6; by sequence model)
- Clostridioides difficile (strain 630) (Peptoclostridium difficile): pyrH (Q185S7; by sequence model)
- Clostridium acetobutylicum (strain ATCC 824 / DSM 792 / JCM 1419 / IAM 19013 / LMG 5710 / NBRC 13948 / NRRL B-527 / VKM B-1787 / 2291 / W): pyrH (Q97I64; by sequence model)
- Clostridium botulinum (strain ATCC 19397 / Type A): pyrH (A7FPZ6; by sequence model)
- Clostridium botulinum (strain Hall / ATCC 3502 / NCTC 13319 / Type A): pyrH (A5I4L0; by sequence model)
- Clostridium botulinum (strain Langeland / NCTC 10281 / Type F): pyrH (A7GG21; by sequence model)
- Clostridium novyi (strain NT): pyrH (A0Q0R8; by sequence model)
- Clostridium perfringens (strain 13 / Type A): pyrH (Q8XJQ8; by sequence model)
- Clostridium perfringens (strain ATCC 13124 / DSM 756 / JCM 1290 / NCIMB 6125 / NCTC 8237 / Type A): pyrH (Q0TPQ5; by sequence model)
- Clostridium perfringens (strain SM101 / Type A): pyrH (Q0SSC2; by sequence model)
- Clostridium tetani (strain Massachusetts / E88): pyrH (Q895L0; by sequence model)
- Colwellia psychrerythraea (strain 34H / ATCC BAA-681) (Vibrio psychroerythus): pyrH (Q485G8; by sequence model)
- Corynebacterium diphtheriae (strain ATCC 700971 / NCTC 13129 / Biotype gravis): pyrH (Q6NGK6; by sequence model)
- Corynebacterium efficiens (strain DSM 44549 / YS-314 / AJ 12310 / JCM 11189 / NBRC 100395): pyrH (Q8FP74; by sequence model)
- Corynebacterium glutamicum (strain ATCC 13032 / DSM 20300 / JCM 1318 / BCRC 11384 / CCUG 27702 / LMG 3730 / NBRC 12168 / NCIMB 10025 / NRRL B-2784 / 534): pyrH (P59004; by sequence model)
- Corynebacterium glutamicum (strain R): pyrH (A4QF30; by sequence model)
- Corynebacterium jeikeium (strain K411): pyrH (Q4JV20; by sequence model)
- Coxiella burnetii (strain RSA 493 / Nine Mile phase I): pyrH (Q83BV3; by sequence model)
- Cronobacter sakazakii (strain ATCC BAA-894) (Enterobacter sakazakii): pyrH (A7MGT0; by sequence model)
- Cupriavidus metallidurans (strain ATCC 43123 / DSM 2839 / NBRC 102507 / CH34) (Ralstonia metallidurans): pyrH (Q1LNF6; by sequence model)
- Cupriavidus necator (strain ATCC 17699 / DSM 428 / KCTC 22496 / NCIMB 10442 / H16 / Stanier 337) (Ralstonia eutropha): pyrH (Q0KA18; by sequence model)
- Cupriavidus pinatubonensis (strain JMP 134 / LMG 1197) (Cupriavidus necator (strain JMP 134)): pyrH (Q470D9; by sequence model)
- Cutibacterium acnes (strain DSM 16379 / KPA171202) (Propionibacterium acnes): pyrH (Q6A7J9; by sequence model)
- Cytophaga hutchinsonii (strain ATCC 33406 / DSM 1761 / CIP 103989 / NBRC 15051 / NCIMB 9469 / D465): pyrH (Q11XK2; by sequence model)
- Danio rerio (Zebrafish) (Brachydanio rerio): cmpk (Q7ZWE9; by sequence model)
- Dechloromonas aromatica (strain RCB): pyrH (Q47F90; by sequence model)
- Dehalococcoides mccartyi (strain ATCC BAA-2266 / KCTC 15142 / 195) (Dehalococcoides ethenogenes (strain 195)): pyrH (Q3Z9H8; by sequence model)
- Dehalococcoides mccartyi (strain CBDB1): pyrH (Q3ZZC3; by sequence model)
- Deinococcus geothermalis (strain DSM 11300 / CIP 105573 / AG-3a): pyrH (Q1IZI8; by sequence model)
- Deinococcus radiodurans (strain ATCC 13939 / DSM 20539 / JCM 16871 / CCUG 27074 / LMG 4051 / NBRC 15346 / NCIMB 9279 / VKM B-1422 / R1): pyrH (Q9RU81; by sequence model)
- Desulfitobacterium hafniense (strain Y51): pyrH (Q24UF9; by sequence model)
- Desulforamulus reducens (strain ATCC BAA-1160 / DSM 100696 / MI-1) (Desulfotomaculum reducens): pyrH (A4J5Z1; by sequence model)
- Desulfotalea psychrophila (strain LSv54 / DSM 12343): pyrH (Q6AP39; by sequence model)
- Dichelobacter nodosus (strain VCS1703A): pyrH (A5EV27; by sequence model)
- Ectopseudomonas mendocina (strain ymp) (Pseudomonas mendocina): pyrH (A4XWT9; by sequence model)
- Ehrlichia canis (strain Jake): pyrH (Q3YR64; by sequence model)
- Ehrlichia chaffeensis (strain ATCC CRL-10679 / Arkansas): pyrH (Q2GHJ6; by sequence model)
- Ehrlichia ruminantium (strain Gardel): pyrH (Q5FG65; by sequence model)
- Ehrlichia ruminantium (strain Welgevonden): pyrH (Q5HAF8; by sequence model)
- Ehrlichia sennetsu (strain ATCC VR-367 / Miyayama) (Neorickettsia sennetsu): pyrH (Q2GCI6; by sequence model)
- Enterobacter sp. (strain 638): pyrH (A4W6R6; by sequence model)
- Enterococcus faecalis (strain ATCC 700802 / V583): pyrH (Q831V1)
- Erythrobacter litoralis (strain HTCC2594): pyrH (Q2NBU2; by sequence model)
- Escherichia coli (strain UTI89 / UPEC): pyrH (Q1RG18; by sequence model)
- Escherichia coli O139:H28 (strain E24377A / ETEC): pyrH (A7ZHR1; by sequence model)
- Escherichia coli O157:H7: pyrH (P0A7F1; by sequence model)
- Escherichia coli O1:K1 / APEC: pyrH (A1A7L5; by sequence model)
- Escherichia coli O6:H1 (strain CFT073 / ATCC 700928 / UPEC): pyrH (P0A7F0; by sequence model)
- Escherichia coli O6:K15:H31 (strain 536 / UPEC): pyrH (Q0TLG2; by sequence model)
- Escherichia coli O9:H4 (strain HS): pyrH (A7ZWB7; by sequence model)
- Fervidobacterium nodosum (strain ATCC 35602 / DSM 5306 / Rt17-B1): pyrH (A7HL98; by sequence model)
- Flavobacterium psychrophilum (strain ATCC 49511 / DSM 21280 / CIP 103535 / JIP02/86): pyrH (A6GWS3; by sequence model)
- Francisella tularensis subsp. holarctica (strain FTNF002-00 / FTA): pyrH (A7N9R6; by sequence model)
- Francisella tularensis subsp. holarctica (strain LVS): pyrH (Q2A5I0; by sequence model)
- Francisella tularensis subsp. holarctica (strain OSU18): pyrH (Q0BNT7; by sequence model)
- Francisella tularensis subsp. novicida (strain ATCC 15482 / CCUG 33449 / U112): pyrH (A0Q4H3; by sequence model)
- Francisella tularensis subsp. tularensis (strain FSC 198): pyrH (Q14JD0; by sequence model)
- Francisella tularensis subsp. tularensis (strain SCHU S4 / Schu 4): pyrH (Q5NHX8; by sequence model)
- Francisella tularensis subsp. tularensis (strain WY96-3418): pyrH (A4IZU4; by sequence model)
- Frankia alni (strain DSM 45986 / CECT 9034 / ACN14a): pyrH (Q0RBL9; by sequence model)
- Frankia casuarinae (strain DSM 45818 / CECT 9043 / HFP020203 / CcI3): pyrH (Q2J528; by sequence model)
- Fusobacterium nucleatum subsp. nucleatum (strain ATCC 25586 / DSM 15643 / BCRC 10681 / CIP 101130 / JCM 8532 / KCTC 2640 / LMG 13131 / VPI 4355): pyrH (Q8R6G5; by sequence model)
- Gallus gallus (Chicken): CMPK (Q5ZKE7; by sequence model)
- Geobacillus kaustophilus (strain HTA426): pyrH (Q5L0K0; by sequence model)
- Geobacillus thermodenitrificans (strain NG80-2): pyrH (A4IMC5; by sequence model)
- Geobacter metallireducens (strain ATCC 53774 / DSM 7210 / GS-15): pyrH (Q39W86; by sequence model)
- Geobacter sulfurreducens (strain ATCC 51573 / DSM 12127 / PCA): pyrH (Q74BW2; by sequence model)
- Gloeobacter violaceus (strain ATCC 29082 / PCC 7421): pyrH (Q7NI44; by sequence model)
- Gluconobacter oxydans (strain 621H) (Gluconobacter suboxydans): pyrH (Q5FPZ5; by sequence model)
- Granulibacter bethesdensis (strain ATCC BAA-1260 / CGDNIH1): pyrH (Q0BTM0; by sequence model)
- Haemophilus ducreyi (strain 35000HP / ATCC 700724): pyrH (Q7VL82; by sequence model)
- Haemophilus influenzae (strain 86-028NP): pyrH (Q4QLM2; by sequence model)
- Haemophilus influenzae (strain ATCC 51907 / DSM 11121 / KW20 / Rd): pyrH (P43890)
- Haemophilus influenzae (strain PittEE): pyrH (A5UD40; by sequence model)
- Haemophilus influenzae (strain PittGG): pyrH (A5UIJ1; by sequence model)
- Hahella chejuensis (strain KCTC 2396): pyrH (Q2SBP9; by sequence model)
- Halalkalibacterium halodurans (strain ATCC BAA-125 / DSM 18197 / FERM 7344 / JCM 9153 / C-125) (Bacillus halodurans): pyrH (Q9KA65; by sequence model)
- Haloarcula marismortui (strain ATCC 43049 / DSM 3752 / JCM 8966 / VKM B-1809) (Halobacterium marismortui): pyrH (Q5UXX3; by sequence model)
- Halobacterium salinarum (strain ATCC 29341 / DSM 671 / R1): pyrH (B0R6V9; by sequence model)
- Halobacterium salinarum (strain ATCC 700922 / JCM 11081 / NRC-1) (Halobacterium halobium): pyrH (Q9HNN8; by sequence model)
- Haloquadratum walsbyi (strain DSM 16790 / HBSQ001): pyrH (Q18DR1; by sequence model)
- Halorhodospira halophila (strain DSM 244 / SL1) (Ectothiorhodospira halophila (strain DSM 244 / SL1)): pyrH (A1WX19; by sequence model)
- Halorubrum lacusprofundi (strain ATCC 49239 / DSM 5036 / JCM 8891 / ACAM 34): pyrH (B9LSL4; by sequence model)
- Helicobacter acinonychis (strain Sheeba): pyrH (Q17Y33; by sequence model)
- Helicobacter hepaticus (strain ATCC 51449 / 3B1): pyrH (Q7VHX9; by sequence model)
- Helicobacter pylori (strain ATCC 700392 / 26695) (Campylobacter pylori): pyrH (P56106; by sequence model)
- Helicobacter pylori (strain HPAG1): pyrH (Q1CT93; by sequence model)
- Helicobacter pylori (strain J99 / ATCC 700824) (Campylobacter pylori J99): pyrH (Q9ZL66; by sequence model)
- Herminiimonas arsenicoxydans: pyrH (A4G4S3; by sequence model)
- Histophilus somni (strain 129Pt) (Haemophilus somnus): pyrH (Q0I378; by sequence model)
- Homo sapiens (Human): CMPK1 (P30085; by sequence model)
- Hydrogenovibrio crunogenus (strain DSM 25203 / XCL-2) (Thiomicrospira crunogena): pyrH (Q31G45; by sequence model)
- Hyperthermus butylicus (strain DSM 5456 / JCM 9403 / PLM1-5): pyrH (A2BLM0; by sequence model)
- Hyphomonas neptunium (strain ATCC 15444): pyrH (Q0C1B9; by sequence model)
- Idiomarina loihiensis (strain ATCC BAA-735 / DSM 15497 / L2-TR): pyrH (Q5QXS2; by sequence model)
- Ignicoccus hospitalis (strain KIN4/I / DSM 18386 / JCM 14125): pyrH (A8AAG3; by sequence model)
- Jannaschia sp. (strain CCS1): pyrH (Q28PI5; by sequence model)
- Janthinobacterium sp. (strain Marseille) (Minibacterium massiliensis): pyrH (A6SZP9; by sequence model)
- Klebsiella pneumoniae subsp. pneumoniae (strain ATCC 700721 / MGH 78578): pyrH (A6T4X3; by sequence model)
- Koribacter versatilis (strain Ellin345): pyrH (Q1IV36; by sequence model)
- Lacticaseibacillus paracasei (strain ATCC 334 / BCRC 17002 / CCUG 31169 / CIP 107868 / KCTC 3260 / NRRL B-441) (Lactobacillus paracasei): pyrH (Q038L4; by sequence model)
- Lactiplantibacillus plantarum (strain ATCC BAA-793 / NCIMB 8826 / WCFS1) (Lactobacillus plantarum): pyrH (Q88VJ6; by sequence model)
- Lactobacillus acidophilus (strain ATCC 700396 / NCK56 / N2 / NCFM): pyrH (Q5FJM5; by sequence model)
- Lactobacillus delbrueckii subsp. bulgaricus (strain ATCC 11842 / DSM 20081 / BCRC 10696 / JCM 1002 / NBRC 13953 / NCIMB 11778 / NCTC 12712 / WDCM 00102 / Lb 14): pyrH (Q1G9N8; by sequence model)
- Lactobacillus delbrueckii subsp. bulgaricus (strain ATCC BAA-365 / Lb-18): pyrH (Q049U4; by sequence model)
- Lactobacillus gasseri (strain ATCC 33323 / DSM 20243 / BCRC 14619 / CIP 102991 / JCM 1131 / KCTC 3163 / NCIMB 11718 / NCTC 13722 / AM63): pyrH (Q044C8; by sequence model)
- Lactobacillus helveticus (strain DPC 4571): pyrH (A8YVR7; by sequence model)
- Lactobacillus johnsonii (strain CNCM I-12250 / La1 / NCC 533): pyrH (Q74IR8; by sequence model)
- Lactococcus lactis subsp. cremoris (strain MG1363): pyrH (Q9Z5K8; by sequence model)
- Lactococcus lactis subsp. cremoris (strain SK11): pyrH (Q02WC4; by sequence model)
- Lactococcus lactis subsp. lactis (strain IL1403) (Streptococcus lactis): pyrH (Q9CE38; by sequence model)
- Latilactobacillus sakei subsp. sakei (strain 23K) (Lactobacillus sakei subsp. sakei): pyrH (Q38W66; by sequence model)
- Lawsonia intracellularis (strain PHE/MN1-00): pyrH (Q1MRD8; by sequence model)
- Legionella pneumophila (strain Corby): pyrH (A5ICK8; by sequence model)
- Legionella pneumophila (strain Lens): pyrH (Q5WVY9; by sequence model)
- Legionella pneumophila (strain Paris): pyrH (Q5X4J9; by sequence model)
- Legionella pneumophila subsp. pneumophila (strain Philadelphia 1 / ATCC 33152 / DSM 7513): pyrH (Q5ZUT0; by sequence model)
- Leifsonia xyli subsp. xyli (strain CTCB07): pyrH (Q6AEV5; by sequence model)
- Leptospira borgpetersenii serovar Hardjo-bovis (strain JB197): pyrH (Q04U70; by sequence model)
- Leptospira borgpetersenii serovar Hardjo-bovis (strain L550): pyrH (Q053N3; by sequence model)
- Leptospira interrogans serogroup Icterohaemorrhagiae serovar Lai (strain 56601): pyrH (Q8F142; by sequence model)
- Leptospira interrogans serogroup Icterohaemorrhagiae serovar copenhageni (strain Fiocruz L1-130): pyrH (Q72U12; by sequence model)
- Leuconostoc mesenteroides subsp. mesenteroides (strain ATCC 8293 / DSM 20343 / BCRC 11652 / CCM 1803 / JCM 6124 / NCDO 523 / NBRC 100496 / NCIMB 8023 / NCTC 12954 / NRRL B-1118 / 37Y): pyrH (Q03WX7; by sequence model)
- Levilactobacillus brevis (strain ATCC 367 / BCRC 12310 / CIP 105137 / JCM 1170 / LMG 11437 / NCIMB 947 / NCTC 947) (Lactobacillus brevis): pyrH (Q03QS3; by sequence model)
- Ligilactobacillus salivarius (strain UCC118) (Lactobacillus salivarius): pyrH (Q1WUG5; by sequence model)
- Limosilactobacillus reuteri (Lactobacillus reuteri): pyrH (Q8VS53; by sequence model)
- Limosilactobacillus reuteri (strain DSM 20016) (Lactobacillus reuteri): pyrH (A5VJC7; by sequence model)
- Listeria innocua serovar 6a (strain ATCC BAA-680 / CLIP 11262): pyrH (P65928; by sequence model)
- Listeria monocytogenes serotype 4b (strain F2365): pyrH (Q720A9; by sequence model)
- Listeria monocytogenes serovar 1/2a (strain ATCC BAA-679 / EGD-e): pyrH (P65927; by sequence model)
- Listeria welshimeri serovar 6b (strain ATCC 35897 / DSM 20650 / CCUG 15529 / CIP 8149 / NCTC 11857 / SLCC 5334 / V8): pyrH (A0AIB4; by sequence model)
- Magnetococcus marinus (strain ATCC BAA-1437 / JCM 17883 / MC-1): pyrH (A0L8Q7; by sequence model)
- Malacoplasma penetrans (strain HF-2) (Mycoplasma penetrans): pyrH (Q8EUG9; by sequence model)
- Mannheimia succiniciproducens (strain KCTC 0769BP / MBEL55E): pyrH (Q65R73; by sequence model)
- Maricaulis maris (strain MCS10) (Caulobacter maris): pyrH (Q0APW3; by sequence model)
- Marinobacter nauticus (strain ATCC 700491 / DSM 11845 / VT8) (Marinobacter aquaeolei): pyrH (A1U3Q2; by sequence model)
- Mesomycoplasma hyopneumoniae (strain 232) (Mycoplasma hyopneumoniae): pyrH (Q600A4; by sequence model)
- Mesomycoplasma hyopneumoniae (strain 7448) (Mycoplasma hyopneumoniae): pyrH (Q4A7I8; by sequence model)
- Mesomycoplasma hyopneumoniae (strain J / ATCC 25934 / NCTC 10110) (Mycoplasma hyopneumoniae): pyrH (Q4A9E9; by sequence model)
- Mesoplasma florum (strain ATCC 33453 / NBRC 100688 / NCTC 11704 / L1) (Acholeplasma florum): pyrH (Q6F0Q9; by sequence model)
- Mesorhizobium japonicum (strain LMG 29417 / CECT 9101 / MAFF 303099) (Mesorhizobium loti (strain MAFF 303099)): pyrH (Q98MB7; by sequence model)
- Metallosphaera sedula (strain ATCC 51363 / DSM 5348 / JCM 9185 / NBRC 15509 / TH2): pyrH (A4YHL6; by sequence model)
- Methanobrevibacter smithii (strain ATCC 35061 / DSM 861 / OCM 144 / PS): pyrH (A5UK92; by sequence model)
- Methanocaldococcus jannaschii (strain ATCC 43067 / DSM 2661 / JAL-1 / JCM 10045 / NBRC 100440) (Methanococcus jannaschii): pyrH (Q58656; by sequence model)
- Methanocella arvoryzae (strain DSM 22066 / NBRC 105507 / MRE50): pyrH (Q0W3K6; by sequence model)
- Methanococcoides burtonii (strain DSM 6242 / NBRC 107633 / OCM 468 / ACE-M): pyrH (Q12VQ2; by sequence model)
- Methanococcus aeolicus (strain ATCC BAA-1280 / DSM 17508 / OCM 812 / Nankai-3): pyrH (A6UV05; by sequence model)
- Methanococcus maripaludis (strain C5 / ATCC BAA-1333): pyrH (A4FZB7; by sequence model)
- Methanococcus maripaludis (strain C6 / ATCC BAA-1332): pyrH (A9A6R4; by sequence model)
- Methanococcus maripaludis (strain C7 / ATCC BAA-1331): pyrH (A6VJ20; by sequence model)
- Methanococcus maripaludis (strain DSM 14266 / JCM 13030 / NBRC 101832 / S2 / LL): pyrH (Q6M086; by sequence model)
- Methanococcus vannielii (strain ATCC 35089 / DSM 1224 / JCM 13029 / OCM 148 / SB): pyrH (A6URZ7; by sequence model)
- Methanocorpusculum labreanum (strain ATCC 43576 / DSM 4855 / Z): pyrH (A2SS66; by sequence model)
- Methanoculleus marisnigri (strain ATCC 35101 / DSM 1498 / JR1): pyrH (A3CUB9; by sequence model)
- Methanopyrus kandleri (strain AV19 / DSM 6324 / JCM 9639 / NBRC 100938): pyrH (Q8TXB4; by sequence model)
- Methanoregula boonei (strain DSM 21154 / JCM 14090 / 6A8): pyrH (A7I6B7; by sequence model)
- Methanosarcina acetivorans (strain ATCC 35395 / DSM 2834 / JCM 12185 / C2A): pyrH (Q8TTQ4; by sequence model)
- Methanosarcina barkeri (strain Fusaro / DSM 804): pyrH (Q46EC7; by sequence model)
- Methanosarcina mazei (strain ATCC BAA-159 / DSM 3647 / Goe1 / Go1 / JCM 11833 / OCM 88) (Methanosarcina frisia): pyrH (P59010; by sequence model)

Enzyme classification: EC 2.7.4.14, UMP/CMP kinase; EC 2.7.4.22, UMP kinase
Gene Ontology function: GO:0033862 UMP kinase activity
Cross-references: Reactome R-HSA-73548.7; EcoCyc RXN-12002; MetaCyc RXN-12002; Reactome R-HSA-75125.7; KEGG R00158
Rhea entry RHEA:24400. (part 1 of 2)
